AT5G18430, GDSL esterase/lipase (Arabidopsis thaliana)
======================================================

Lipid-related gene in the LIPID MAPS Proteome Database (LMP010322). Gene ID 831961. UniProt Q5PNZ0.

Synonyms: F20L16.150; F20L16_150
Alternate names: GDSL esterase/lipase
EC Number: 3.1.1.-
Similarity: Belongs to the 'GDSL' lipolytic enzyme family. {ECO:0000305}.
Subcellular Location: Secreted {ECO:0000305}.
BioCyc pathways: triacylglycerol degradation
GO function: hydrolase activity, acting on ester bonds (IEA)
GO process: lipid catabolic process (IEA)
GO component: extracellular region (IEA)
Domains: Lipase, GDSL